GMP biosynthesis in Thermosipho melanesiensis (strain DSM 12029 / CIP 104789 / BI429)

Class: Purine metabolism

Sub-pathway: GMP from XMP (L-Gln route)
Step 1 of 1: GMP synthase [glutamine-hydrolyzing], gene guaA (Tmel_0718), UniProt A6LKY1, EC 6.3.5.2
  XMP + L-glutamine + ATP + H2O = GMP + L-glutamate + AMP + diphosphate + 2 H(+) [RHEA:11680]
  Function: Catalyzes the synthesis of GMP from XMP.
  Evidence for the pathway: by sequence model
